Target: RFC2
Organism: Homo sapiens
Identifier: P35250
Protein name: Replication factor C subunit 2

Regulation collected from pathway and interaction resources:
1. Signalling regulators without a cited paper, each activates RFC2: MCM7, POLD1, POLD2, POLD3, POLD4, POLE, POLE2 [Wang]
2. Signalling regulators without a cited paper, each inhibits RFC2: YWHAZ [Wang]
3. MYC (Myc proto-oncogene protein) induces transcription of RFC2 [DoRothEA-A, HTRI, HTRIdb, RegNetwork, TFactS, TRED, DoRothEA confidence A; PMID 12747840]
4. Transcription factors without a cited paper, each regulates transcription of RFC2: E2F1 [ARACNe-GTEx, PAZAR, RegNetwork, TRED, DoRothEA confidence A]; E2F4 [ENCODE-proximal, PAZAR, RegNetwork, TRED, DoRothEA confidence A]
5. Binding partners, no direction known: PCNA [BioGRID, HINT, HPRD; PMID 8093561, 26496610, 35271311, 38669181, 9228079]; PRKAR1A [HPRD, SPIKE; PMID 15096576, 17145710]; RAD1 [HINT, Wang; PMID 35819203]; RAD17 [HINT, Wang; PMID 14605214, 14624239, 33961781, 35271311, 35819203]; RAD9A [HINT, Wang; PMID 35271311, 35819203]; RFC1 [HINT, HPRD, IntAct, SPIKE, Wang; PMID 15655353, 9488738, 17145710]; RFC3 [HINT, SPIKE, Wang; PMID 35819203, 38669181, 9488738, 17145710]; RFC4 [HINT, HPRD, IntAct, SPIKE, Wang; PMID 15655353, 33961781, 35819203, 38669181, 8692848, 9092549, 9228079, 9488738, 17145710]; RFC5 [HINT, HPRD, SPIKE, Wang; PMID 33961781, 35819203, 38669181, 9488738, 8692848, 9228079, 17145710]

Intercellular roles and location: intracellular